GTF2IRD2 (Homo sapiens): relations recorded in Comparative Toxicogenomics Database
Gene-to-gene relations here were derived automatically, often by joining two papers through a shared chemical. They need not mean that one gene acts on the other.

GTF2IRD2 has its expression controlled by INS [PMID 28628672]; NOG [PMID 27188386].
GTF2IRD2 is affected by 15-acetyldeoxynivalenol [PMID 23792671]; 3-isobutyl-1-methyl-7H-xanthine [PMID 28628672]; BKM120 [PMID 36139627]; CGP 52608 [PMID 28238834]; Copper [PMID 20971185]; N(alpha)-methyl-L-tryptophan [PMID 31054353]; Resveratrol [PMID 23557933]; acrylamide [PMID 32763439]; aldehyde [PMID 25014914]; aristolochic acid A [PMID 33212167]; benzo[a]pyrene [PMID 32234424]; bisphenol A [PMID 25181051, 28628672, 34947998, 36232920]; bisphenol F [PMID 28628672]; butanal [PMID 26079696]; dexamethasone [PMID 28628672]; dorsomorphin [PMID 27188386]; entinostat [PMID 27188386]; indometacin [PMID 28628672]; pentanal [PMID 26079696]; propanal [PMID 26079696]; rifampicin [PMID 24552687]; silicon dioxide [PMID 25895662]; sotorasib [PMID 36139627]; trametinib [PMID 36139627]; trichostatin A [PMID 26272509, 27188386].
GTF2IRD2 is affected by valproic acid [PMID 23179753, 24383497, 24935251, 26272509, 27188386, 28001369]; vorinostat [PMID 27188386].
GTF2IRD2 is in a complex with RORA.